Metabolism regulates energy homeostasis, cell growth, differentiation programs, redox state, and signaling events
Metabolism in hematology: Technological advances open new perspectives on disease biology and treatment. Eileen Haring, et al. Hemasphere. 2025 May;9(5). PMC12086526, F1

Metabolism regulates energy homeostasis, cell growth, differentiation programs, redox state, and signaling events. Schematic overview of several key functions of cellular metabolism. Catabolic pathways, such as glycolysis, the TCA cycle, and oxidative phosphorylation, regenerate ATP to maintain energy homeostasis. In parallel, intermediates of these processes serve as precursors for anabolic activity. For instance, citrate fuels lipid synthesis, while cholesterol is generated from acetyl‐CoA. The pentose‐phosphate pathway is a metabolic pathway parallel to glycolysis, which yields precursors for nucleotide and nucleic acid synthesis. Metabolites, including TCA intermediates and S‐adenosyl‐methionine, affect cell fate by serving as direct substrates for epigenetic modifications (methylation, acetylation) or by affecting the activity of epigenetically active enzymes. ROS are physiological byproducts of cell metabolism and contribute to physiological processes, such as cell adaptation and immune responses. However, excessive amounts of ROS can be damaging to lipids, proteins, and DNA, making complex redox regulation central to cell survival during oxidative stress. Lipids and polar metabolites affect cell function by altering the activity of signaling cascades. ATP, adenosine triphosphate; CoA, coenzyme A; ROS, reactive oxygen species; TCA, tricarboxylic acid
